conserved hypothetical protein (PA5547)

Organism: Pseudomonas aeruginosa PAO1
Location: Cytoplasmic
General function: metabolic process
Specific function: phosphatase activity

Gene Ontology:
Function: phosphatase activity
Process: metabolic process